Ortholog: LIM domain-binding protein 1
KEGG ortholog K15617
Symbol: LDB1

Pathways
- Transcriptional misregulation in cancer (map05202)

Functional classification
- KEGG Orthology (KO) > Brite Hierarchies > Protein families: signaling and cellular processes > Domain-containing proteins not elsewhere classified
- Domain-containing proteins not elsewhere classified > LIM domain-containing proteins > Lim domain binding proteins

Genes in model organisms
- Homo sapiens (human): LDB1
- Mus musculus (house mouse): Ldb1
- Rattus norvegicus (rat): Ldb1
- Danio rerio (zebrafish): ldb1b, ldb1a

Cross-references
- GO: 0030274

References
- Agulnick AD et al. Interactions of the LIM-domain-binding factor Ldb1 with LIM homeodomain proteins. Nature 384:270-2 (1996) PMID:8918878
- El Omari K et al. Structure of the leukemia oncogene LMO2: implications for the assembly of a hematopoietic transcription factor complex. Blood 117:2146-56 (2011) PMID:21076045
